Organism: Homo sapiens
EC: 2.5.1.18; 1.8.5.1; 1.20.4.2
Copies in the complex: 2

## Function
Exhibits glutathione-dependent thiol transferase activity. Has high dehydroascorbate reductase activity and may contribute to the recycling of ascorbic acid. Participates in the biotransformation of inorganic arsenic and reduces monomethylarsonic acid (MMA).

## Reactions catalysed
Bromomethane + Glutathione => Hydrogen bromide + S-(methyl)glutathione
Aldophosphamide + Glutathione => 4-Glutathionyl cyclophosphamide + Water
Hepatotoxins + Glutathione => R-S-Glutathione

Enzyme or complex: Glutathione S-transferase omega-2 (GSTO2, UniProt Q9H4Y5)